CD1D (CD1d molecule)
Signalling relations curated in SPIKE. Organism: Homo sapiens.

Interacts with: CALR (IP) [PMID 16189514]; B2M (IP) [PMID 16189514]; CANX (IP) [PMID 16189514]; PSAP (IP) [PMID 16713569]